Chloralose
Homo sapiens, Comparative Toxicogenomics Database, MeSH D002698

Interactions in context:
- Chloralose promotes the reaction [gamma-Aminobutyric Acid results in increased activity of GABBR1 protein] (PMID 10683198)
- Chloralose promotes the reaction [gamma-Aminobutyric Acid results in increased activity of [GABRA2 protein binds to GABRB1 protein]] (PMID 10683198)
- Chloralose results in increased activity of [GABRA2 protein binds to GABRB1 protein] (PMID 10683198)
- Chloralose results in increased activity of [GABRA2 protein binds to GABRB1 protein mutant form] (PMID 10683198)
- Chloralose results in increased activity of [GABRA2 protein mutant form binds to GABRB1 protein] (PMID 10683198)
- Picrotoxin inhibits the reaction [Chloralose results in increased activity of [GABRA2 protein binds to GABRB1 protein]] (PMID 10683198)
